Nicorandil
Mus musculus, Comparative Toxicogenomics Database, MeSH D020108

Nicorandil results in increased activity of protein:
- Abcc9 (PMID 22622455)

Interactions in context:
- Nicorandil inhibits the reaction [AGT protein modified form results in increased expression of XDH protein] (PMID 22622455)
- Nicorandil inhibits the reaction [Folic Acid results in decreased expression of ALB protein] (PMID 33404076)
- Nicorandil inhibits the reaction [Folic Acid results in increased expression of BAX protein] (PMID 33404076)
- Nicorandil inhibits the reaction [Folic Acid results in increased expression of CASP3 protein] (PMID 33404076)
- Nicorandil inhibits the reaction [Folic Acid results in increased expression of IL6 protein] (PMID 33404076)
- Nicorandil inhibits the reaction [Folic Acid results in increased expression of NOS2 protein] (PMID 33404076)
- Nicorandil inhibits the reaction [Folic Acid results in decreased expression of NOS3 protein] (PMID 33404076)
- Nicorandil inhibits the reaction [Folic Acid results in increased expression of TNF protein] (PMID 33404076)

Effects on cell and tissue processes:
- Nicorandil inhibits the reaction [[Folic Acid affects creatinine metabolic process] which results in decreased abundance of Creatinine], in Urine (PMID 33404076)
- Nicorandil inhibits the reaction [[Folic Acid affects creatinine metabolic process] which results in increased abundance of Creatinine], in Serum (PMID 33404076)
- Nicorandil inhibits the reaction [[Folic Acid affects glutathione metabolic process] which results in decreased abundance of Glutathione], in Kidney (PMID 33404076)
- Nicorandil inhibits the reaction [[Folic Acid affects lipid catabolic process] which results in increased abundance of Malondialdehyde], in Kidney (PMID 33404076)
- Nicorandil inhibits the reaction [[Folic Acid affects nitric oxide metabolic process] which results in increased abundance of Nitric Oxide], in Kidney (PMID 33404076)
- Nicorandil inhibits the reaction [Folic Acid results in decreased superoxide dismutase activity], in Kidney (PMID 33404076)
- Nicorandil inhibits the reaction [[Folic Acid affects urea metabolic process] which results in increased abundance of Urea], in Serum (PMID 33404076)
